Protein: NOVA2 (NOVA alternative splicing regulator 2)
Species: Homo sapiens
Database: PhosphoSitePlus regulatory sites
UniProt: Q9UNW9

Modified sites with a known effect (3):
- S25 phosphorylation: EVVCTKRsNTGEEGE | function: intracellular localization | note: Phosphorylated NOVA2 translocates to cytosol leading to reduced E29 inclusion in BK channel and thereby inhibiting BK channel activity. | PMID 32492405
- T27 phosphorylation: VCTKRSNtGEEGEYF | function: intracellular localization | note: Phosphorylated NOVA2 translocates to cytosol leading to reduced E29 inclusion in BK channel and thereby inhibiting BK channel activity. | PMID 32492405
- S194 phosphorylation: EQVHKAVsAIVQKVQ | domain KH_1 | function: intracellular localization | note: Phosphorylated NOVA2 translocates to cytosol leading to reduced E29 inclusion in BK channel and thereby inhibiting BK channel activity. | PMID 32492405
